Target: 3b+UBC
Organism: Homo sapiens
Identifier: complex of P0CG48_P59633

Regulation collected from pathway and interaction resources:
- ADRM1+PSMA1+PSMA2+PSMA3+PSMA4+PSMA5+PSMA6+PSMA7+PSMB1+PSMB2+PSMB3+PSMB4+PSMB5+PSMB6+PSMB7+PSMC1+PSMC2+PSMC3+PSMC4+PSMC5+PSMC6+PSMD1+PSMD11+PSMD12+PSMD13+PSMD14+PSMD2+PSMD3+PSMD4+PSMD6+PSMD7+PSMD8+SEM1 complex inhibits 3b+UBC [SIGNOR; PMID 15571818]